a (3R)-3-hydroxyoctadecanoyl-[acp domain within a fatty acid synthase] (cpd48917) in ModelSEED biochemistry

formula C32H60N3O10PR2S, charge 0; SMILES *[NH2+][C@@H](COP(=O)([O-])OCC(C)(C)[C@@H](O)C(=O)NCCC(=O)NCCSC(=O)C[C@H](O)CCCCCCCCCCCCCCC)C(*)=O

MetaCyc R-3-hydroxyoctadecanoyl-TYPE-I-FAS-ACPs

Consumed in:
- a (3R)-3-hydroxyoctadecanoyl-[acp domain within a fatty acid synthase] <=> H2O + a (2E)-octadec-2-enoyl-[acp domain within a fatty acid synthase] (rxn57595)
- NADP + a (3R)-3-hydroxyoctadecanoyl-[acp domain within a fatty acid synthase] <=> NADPH + H+ + a 3-oxooctadecanoyl-[acp domain within a fatty acid synthase] (rxn58212)